SdhR - Ralstonia
Ralstonia, RegPrecise 3

Biological process: Tricarboxylic acid cycle
Regulator family: GntR/Others
Regulator type: Transcription factor
Genomes: Cupriavidus taiwanensis (12 genes); Ralstonia eutropha JMP134 (13 genes); Ralstonia metallidurans CH34 (15 genes); Ralstonia solanacearum GMI1000 (12 genes); Ralstonia eutropha H16 (14 genes); Ralstonia pickettii 12J (16 genes)
Most common sites: TCTTATATAAGATATAAGACATTTGA, TCTTATGTCTTATATAAGACATATGA, TCATATGTCTTATATAAGACATAAGA, TCTTATGTCTTATATAAGACAGAAGA, TCTTCTGTCTTATATAAGACATAAGA, TCTACACTCTTATATAAGACATATGA

Regulated gene orthologs, most conserved first:
- mdh (Malate dehydrogenase (EC 1.1.1.37)): 6 of 6 genomes (RALTA_A2133, Reut_A2327, Rmet_2489, RSc1998, H16_A2634, Rpic_2153)
- sdhR (Transcriptional regulator of TCA cycle, GntR family): 6 of 6 genomes (RALTA_A2132, Reut_A2326, Rmet_2488, RS03565, H16_A2633, Rpic_2152)
- sdhC (Succinate dehydrogenase cytochrome b-556 subunit): 6 of 6 genomes (RALTA_A2131, Reut_A2325, Rmet_2486, RSc1996, H16_A2632, Rpic_2151)
- sdhD (Succinate dehydrogenase hydrophobic membrane anchor protein): 6 of 6 genomes (RALTA_A2130, Reut_A2324, Rmet_2485, RSc1995, H16_A2631, Rpic_2150)
- sdhA (Succinate dehydrogenase flavoprotein subunit (EC 1.3.99.1)): 6 of 6 genomes (RALTA_A2129, Reut_A2323, Rmet_2484, RSc1994, H16_A2630, Rpic_2149)
- sdhB (Succinate dehydrogenase iron-sulfur protein (EC 1.3.99.1)): 6 of 6 genomes (RALTA_A2128, Reut_A2322, Rmet_2483, RSc1993, H16_A2629, Rpic_2148)
- COG2938 (succinate dehydrogenase iron-sulfur subunit): 6 of 6 genomes (RALTA_A2127, Reut_A2321, Rmet_2482, RS03560, H16_A2628, Rpic_2147)
- gltA (Citrate synthase (si) (EC 2.3.3.1)): 6 of 6 genomes (RALTA_A2126, Reut_A2320, Rmet_2481, RSc1991, H16_A2627, Rpic_2146)
- aceA (Isocitrate lyase (EC 4.1.3.1)): 6 of 6 genomes (RALTA_A1766, Reut_A1961, Rmet_1385, RSc1358, H16_A2227, Rpic_1232)
- icd (Isocitrate dehydrogenase [NADP] (EC 1.1.1.42)): 6 of 6 genomes (RALTA_A2531, Reut_A2756, Rmet_2895, RSc2490, H16_A3056, Rpic_2752)
- aceA2 (Isocitrate lyase (EC 4.1.3.1)): 5 of 6 genomes (RALTA_B0267, Reut_A0384, Rmet_4737, H16_A2211, Rpic_0542)
- citE (Citrate lyase beta chain (EC 4.1.3.6)): 5 of 6 genomes (Reut_A2328, Rmet_2490, RS03567, H16_A2635, Rpic_2154)
- acnB (Aconitate hydratase 2 (EC 4.2.1.3)): 4 of 6 genomes (RALTA_B0366, Rmet_5296, H16_B0568, Rpic_4479)
- prpC2 (2-methylcitrate synthase (EC 2.3.3.5)): 2 of 6 genomes (Reut_A2329, H16_A2636)
- prpB2 (2-methylisocitrate lyase (EC 4.1.3.30)): 2 of 6 genomes (RSc2000, Rpic_2155)
- tam (Trans-aconitate 2-methyltransferase (EC 2.1.1.144)): 1 of 6 genomes (Rmet_3612)
